Rpl9: innate immunity interactions
Curated in InnateDB. Organism: Mus musculus.

Eed interacts with Rpl9 (physical association). coimmunoprecipitation, stem cell, embryo, PMID 24457600; affinity chromatography technology, PMID 24457600